EC 1.11.1.9: glutathione peroxidase (BRENDA) (part 4 of 8)
Reaction: 2 glutathione + H2O2 = glutathione disulfide + 2 H2O

Activators (+):
- Cd+- and Hg+-induced root growth inhibition is strongly correlated with increased glutathione peroxidase activity, a slight increase of glutathione peroxidase activity is observed after application of Pb2+, Ni2+, and Zn2+, while Co2+ does not affect glutathione peroxidase activity, GPX activity is not affected by cold, heat or drought treatment and only a slight increase is observed after salt or H2O2 treatment; Hordeum vulgare [Haluskova 2009]
- administration of lead acetate (100 and 1000 mg/l for 18 weeks) evokes increase of GPx activity in the kidney of female, but not male rats; Rattus norvegicus [Sobekova 2009]
- increasing the cellular O-GlcNAcylation level enhances GPX1 activity; Rattus norvegicus [Yang 2010]
- injection of the O-GlcNAcase inhibitor 1,2-dideoxy-2'-propyl-alpha-D-glucopyranoso-[2,1-d]-DELTA2'-thiazoline increases GPX1 activity in the mouse liver; Mus musculus [Yang 2010]
- neither prostate tissue nor serum selenium concentrations are associated with prostate glutathione peroxidase activity; Homo sapiens [Takata 2009]
- postmenopausal women have significantly greater plasma GPx activities compared to premenopausal women possibly in response to oxidative processes associated with aging; Homo sapiens [Ha 2009]
- systemic oxidative stress long lasting rat pregnancy induces, at seventeen days of pregnancy, an increase of membrane glutathione peroxidase activity; Rattus norvegicus [Gallo 2009]
- thiazolidinediones-mediated activation of peroxisome proliferatoractivated receptor gamma induces gene expression of glutathione peroxidase 3; Homo sapiens [Chung 2009]
- cysteine (cysteine increases activity at low glutathione concentrations); Bos taurus [Durmaz 2007]
- EDTA (2 mM, 128% of initial activity); Camelus dromedarius [Chafik 2019]
- etoposide (activates p53, wich induces the expression of glutathione peroxidase); Homo sapiens [Tan 1999]
- genistein; Homo sapiens [Suzuki 2002]
- hyperglycemia (increased GPX1 activity in rat VSM cell. When cells are exposed to high glucose (25 mM) for 48 h, GPX1 activity is 2.5fold greater than in cells grown in normal glucose (5 mM), while the GPX1 expression levels are the same); Rattus norvegicus [Yang 2010]
- NaN3 (2 mM, 131% of initial activity); Camelus dromedarius [Chafik 2019]
- PMSF (2 mM, 167% of initial activity); Camelus dromedarius [Chafik 2019]
- reduced glutathione (activated by 2 to 6 mM); Piaractus mesopotamicus [Cunha Bastos 2007]
- SDS (2 mM, 154% of initial activity); Camelus dromedarius [Chafik 2019]
- Selenite; Rattus norvegicus [Thirunavukkarasu 2008]

Inhibitors (-):
- administration of lead acetate evokes decrease of GPx activity in the kidney of both male and female rats, GPx activity decreases only in male hearts; Rattus norvegicus [Sobekova 2009]
- aging decreases expression and activity of glutathione peroxidase-1 in human endothelial progenitor cells, increasing selenium concentration in the cell culture does not affect the protein levels of GPX1, suggesting the reduced GPX1 in old subject's endothelial progenitor cells is selenium independent; Homo sapiens [He 2009]
- dicarbonyl compounds directly inactivate the enzyme, resulting in an increase in intracellular peroxides, which are responsible for oxidative cellular damage; Bos taurus [Park 2003]
- for each 1 year increase in age, GPx activity decreases by 0.0029 mmol/min; Homo sapiens [Espinoza 2008]
- not inhibitory: potassium cyanide or sodium azide; Cryptosporidium parvum [Kang 2014]
- not: ophthalmic acid; aves, Chondrichthyes, Mammalia, Testudines [Flohe 1989]
- reduced plasma glutathione peroxidase 3 levels are found in patients with type 2 diabetes mellitus; Homo sapiens [Chung 2009]
- 2-mercaptoethanol (2 mM, 23% residual activity); Camelus dromedarius [Chafik 2019]
- 3-deoxyglucosone; Bos taurus [Park 2003]
- 5,5'-dithiobis(2-nitrobenzoic acid); Lateolabrax japonicus [Nagai 2002]
- 6-diazo-5-oxo-L-norleucine (20 mM, 60% residual activity); Saccharomyces boulardii (nom. inval.) [Badr 2021]
- adenosine (inhibition probably due to inhibition of glutathione reductase in coupled assay); Rattus norvegicus [Zakowski 1978]
- Ag+; Bos taurus [Wendel 1981]
- AlCl3 (10 mM, 67% residual activity); Saccharomyces boulardii (nom. inval.) [Badr 2021]
- alpha-Mercaptopropionylglycine; Mammalia [Tappel 1984]
- Ba2+; Lateolabrax japonicus [Nagai 2002]
- BaCl2 (10 mM, 52% residual activity); Saccharomyces boulardii (nom. inval.) [Badr 2021]
- CaCl2 (10 mM, 81% residual activity); Saccharomyces boulardii (nom. inval.) [Badr 2021]
- Chloroacetate; Bos taurus [Wendel 1981]
- CN- (no inhibition if simultaneously incubated with 2-mercaptoethanol, glutathione or dithiothreitol); Homo sapiens [Awasthi 1979]
- Co2+; Lateolabrax japonicus [Nagai 2002]
- Cu2+; Lateolabrax japonicus [Nagai 2002]
- cysteine (GPx-1 is inhibited by 0.5 mM cysteine); Bos taurus [Durmaz 2007]
- diethyldithiocarbamate (significant inhibition of selenium-dependent enzyme after intraperitoneal injection of rats with diethyldithiocarbamate, which returns to normal at 48 h after administration of injection. It is possible that inhibition of superoxide dismutase by diethyldithiocarbamate leads to accumulation of superoxide anion which in turn inactivates selenium-dependent glutathione peroxidase by its reaction with slenium at the active site of the enzyme); Rattus norvegicus [Prabhu 2002]
- DL-dithiothreitol (2 mM, no residual activity); Camelus dromedarius [Chafik 2019]
- docosahexaenoic acid (0.1 mM reduces the level of protein expression of GPx-4 by at least 50%); Homo sapiens [Ding 2007]
- DTNB (20 mM, 46% residual activity); Saccharomyces boulardii (nom. inval.) [Badr 2021]
- EDTA (1 mM, about 40% residual activity, activity is completely restored upon addition of Se+ cations, followed by Na+); Saccharomyces boulardii (nom. inval.) [Badr 2021]
- Fe2+ (2 mM, 21% of initial activity); Camelus dromedarius [Chafik 2019]
- Fe3+; Lateolabrax japonicus [Nagai 2002]
- FeCl3 (10 mM, 68% residual activity); Saccharomyces boulardii (nom. inval.) [Badr 2021]
- glutathione; Lateolabrax japonicus [Nagai 2002]
- Glyoxal; Bos taurus [Park 2003]
- Gold(I)-thioglucose; Mammalia [Tappel 1984]
- GSH; Saccharomyces cerevisiae [Bai 2004]
- Hg2+; Lateolabrax japonicus [Nagai 2002]
- HgCl2 (10 mM, 61% residual activity); Saccharomyces boulardii (nom. inval.) [Badr 2021]
- homocysteine (GPx-1 is inhibited by 0.05-0.5 mM homocysteine, especially at low glutathione concentrations); Bos taurus [Durmaz 2007]
- hydroxylamine (20 mM, 25% residual activity); Saccharomyces boulardii (nom. inval.) [Badr 2021]
- iodoacetamide (competitive); Hyalomma dromedarii [Ibrahim 2016]
- iodoacetamide (inhibitory only after preincubation with glutathione, not after preincubation with H2O2); Rattus norvegicus [Zakowski 1978]
- iodoacetate; Bos taurus, Lateolabrax japonicus [Wendel 1981, Nagai 2002]
- iodoacetate (20 mM, 57% residual activity); Saccharomyces boulardii (nom. inval.) [Badr 2021]
- iodoacetate (inhibitory only after preincubation with glutathione, not after preincubation with H2O2); Rattus norvegicus [Zakowski 1978]
- KCl (10 mM, 45% residual activity); Saccharomyces boulardii (nom. inval.) [Badr 2021]
- Li+; Lateolabrax japonicus [Nagai 2002]
- MBTH (20 mM, 59% residual activity); Saccharomyces boulardii (nom. inval.) [Badr 2021]
- Mercaptosuccinate; Mammalia, Rattus norvegicus, Homo sapiens [Tappel 1984, Singh 1994, Steinbrenner 2006]
- methylglyoxal (Arg184 and Arg185, located in the glutathione binding site of the enzyme are irreversibly modified by treatment with methylglyoxal); Bos taurus [Park 2003]
- Mg2+; Lateolabrax japonicus [Nagai 2002]
- MgSO4 (10 mM, 58% residual activity); Saccharomyces boulardii (nom. inval.) [Badr 2021]
- NADPH (inhibition probably due to inhibition of glutathione reductase in coupled assay); Rattus norvegicus [Zakowski 1978]
- NO; Bos taurus [Asahi 1995]
- O2-; aves, Chondrichthyes, Mammalia, Testudines [Flohe 1989]
- p-chloromercuribenzoate; Lateolabrax japonicus [Nagai 2002]
- Penicillamine; Mammalia [Tappel 1984]
- Phenanthroline (competitive); Hyalomma dromedarii [Ibrahim 2016]
- Phenylglyoxal; Bos taurus [Park 2003]
- PMSF (20 mM, 59% residual activity); Saccharomyces boulardii (nom. inval.) [Badr 2021]
- Polyvalent anions (e.g. phosphate, sulfate, maleate); aves, Chondrichthyes, Mammalia, Testudines [Flohe 1989]
- S-nitro-N-acetyl-DL-penicillamine; Bos taurus [Asahi 1995]
- Te2+; Rattus norvegicus [Garberg 1999]
- tellurium (a decrease in specific activity is seen after combined treatment with zinc (515 mg/l) and tellurium (9.4 mg/l), but not with tellurium alone); Rattus norvegicus [Eybl 2007]
- Zn2+; Lateolabrax japonicus [Nagai 2002]
- Zn2+ (a decrease in specific activity is seen after combined treatment with zinc (515 mg/l) and tellurium (9.4 mg/l), but not with Zn2+ alone); Rattus norvegicus [Eybl 2007]

Ki:
- 0.12 mM for Phenanthroline (isoform Gpx2, pH 7.0, 25°C); Hyalomma dromedarii [Ibrahim 2016]
- 0.45 mM for iodoacetamide (isoform Gpx1, pH 7.0, 25°C); Hyalomma dromedarii [Ibrahim 2016]
- 1.1 mM for iodoacetamide (isoform Gpx2, pH 7.0, 25°C); Hyalomma dromedarii [Ibrahim 2016]
- 3.2 mM for GSH; Saccharomyces cerevisiae [Bai 2004]

KM:
- 0.00229 mM for H2O2; Haemophilus influenzae [Pauwels 2003]
- 0.003 mM for cholesterol 7beta-hydroperoxide; Rattus norvegicus [Hiratsuka 1997]
- 0.003 mM for H2O2; Lateolabrax japonicus [Nagai 2002]
- 0.004 mM for cholesterol 5alpha-hydroperoxide; Rattus norvegicus [Hiratsuka 1997]
- 0.006 mM for cumene hydroperoxide; Homo sapiens [Charmagnol 1983]
- 0.007 mM for linolenic acid hydroperoxide; Trypanosoma cruzi [Wilkinson 2002a]
- 0.011 mM for cholesterol 7alpha-hydroperoxide; Rattus norvegicus [Hiratsuka 1997]
- 0.012 mM for H2O2 (25°C, pH 8); Thunnus maccoyii [Thompson 2006]
- 0.02 mM for H2O2 (mutant C2S/C78S/C115S/C156S/C202S, presence of 3 mM GSH, pH 7.4, 37°C); Homo sapiens [Guo 2014]
- 0.022 mM for glutathione (mutant C2S/C78S/C115S/C156S/C202S, presence of 0.03 mM H2O2, pH 7.4, 37°C); Homo sapiens [Guo 2014]
- 0.024 mM for H2O2 (isoform Gpx1, pH 7.0, 25°C); Hyalomma dromedarii [Ibrahim 2016]
- 0.024 mM for tert-butylhydroperoxide; Homo sapiens [Charmagnol 1983]
- 0.026 mM for L-alpha-phosphatidylcholine hydroperoxide; Homo sapiens [Charmagnol 1983]
- 0.033 mM for GSH (in 50 mM potassium phosphate buffer (pH 7.4), at 25°C); Rattus norvegicus [Shulgin 2008]
- 0.049 mM for H2O2 (isoform Gpx2, pH 7.0, 25°C); Hyalomma dromedarii [Ibrahim 2016]
- 0.059 mM for tert-butyl hydroperoxide; Lateolabrax japonicus [Nagai 2002]
- 0.09 mM for cumene peroxide (25°C, pH 8); Thunnus maccoyii [Thompson 2006]
- 0.09 mM for tert-butyl hydroperoxide (25°C, pH 8); Thunnus maccoyii [Thompson 2006]
- 0.111 mM for cumene hydroperoxide; Lateolabrax japonicus [Nagai 2002]
- 0.144 mM for cumene hydroperoxide; Rattus norvegicus [Yoshimura 1980]
- 0.145 mM for cumene hydroperoxide (pH 8.0, 30°C); Oryza sativa [Wang 2017b]
- 0.15 mM for GSH (27°C, pH 7.0, reaction with tert-butyl hydroperoxide, activity of seleno-glutathione transferase); Lucilia cuprina [Yu 2005]
- 0.2 mM for GSH (apparent value, imprinted GSH-selenosubtilisin in the presence of 0.5 mM H2O2, in 50 mM PIPES buffer, pH 7.0 at 37°C); Homo sapiens [Liu 2008]
- 0.204 mM for H2O2 (pH 8.0, 30°C); Oryza sativa [Wang 2017b]
- 0.208 mM for H2O2 (in 50 mM potassium phosphate buffer (pH 7.4), at 25°C); Rattus norvegicus [Shulgin 2008]
- 0.2088 mM for tert-butyl hydroperoxide; Haemophilus influenzae [Pauwels 2003]
- 0.22 mM for GSH (27°C, pH 7.0, reaction with cumene peroxide, activity of seleno-glutathione transferase); Lucilia cuprina [Yu 2005]
- 0.26 mM for cumene hydroperoxide; Aloe vera [Sabeh 1994]
- 0.26 mM for GSH (27°C, pH 7.0, reaction with H2O2, activity of seleno-glutathione transferase); Lucilia cuprina [Yu 2005]
- 0.26 mM for H2O2 (27°C, pH 7.0, activity of seleno-glutathione transferase); Lucilia cuprina [Yu 2005]
- 0.3 mM for GSH (apparent value, imprinted GSH-selenosubtilisin in the presence of 1 mM H2O2, in 50 mM PIPES buffer, pH 7.0 at 37°C); Homo sapiens [Liu 2008]
- 0.31 mM for glutathione (mutant C2S/C78S/C115S/C156S/C202S, presence of 0.10 mM H2O2, pH 7.4, 37°C); Homo sapiens [Guo 2014]
- 0.31 mM for H2O2 (mutant C2S/C78S/C115S/C156S/C202S, presence of 10 mM GSH, pH 7.4, 37°C); Homo sapiens [Guo 2014]
- 0.316 mM for GSH; Lateolabrax japonicus [Nagai 2002]
- 0.32 mM for tert-butyl hydroperoxide (pH 8.0, 30°C); Oryza sativa [Wang 2017b]
- 0.4 mM for GSH (apparent value, imprinted GSH-selenosubtilisin in the presence of 2 mM H2O2, in 50 mM PIPES buffer, pH 7.0 at 37°C); Homo sapiens [Liu 2008]
- 0.42 mM for cumene peroxide (27°C, pH 7.0, activity of seleno-glutathione transferase); Lucilia cuprina [Yu 2005]
- 0.45 mM for H2O2 (apparent value, imprinted GSH-selenosubtilisin in the presence of 0.5 mM GSH, in 50 mM PIPES buffer, pH 7.0 at 37°C); Homo sapiens [Liu 2008]
- 0.62 mM for H2O2 (apparent value, imprinted GSH-selenosubtilisin in the presence of 1 mM GSH, in 50 mM PIPES buffer, pH 7.0 at 37°C); Homo sapiens [Liu 2008]
- 0.77 mM for H2O2 (apparent value, imprinted GSH-selenosubtilisin in the presence of 2 mM GSH, in 50 mM PIPES buffer, pH 7.0 at 37°C); Homo sapiens [Liu 2008]
- 0.91 mM for tert-butyl hydroperoxide (27°C, pH 7.0, activity of seleno-glutathione transferase); Lucilia cuprina [Yu 2005]
- 1.33 mM for glutathione; Homo sapiens [Charmagnol 1983]
- 1.73 mM for glutathione (pH 9.0, 30°C); Pseudoalteromonas sp. ANT506 [Wang 2017a]
- 11.1 mM for GSH (wild type enzyme, in the presence of 1 mM H2O2, at 37°C and pH 7.0); Homo sapiens [Zheng 2008]
- 12.6 mM for H2O2 (wild type enzyme, in the presence of 0.5 mM GSH, at 37°C and pH 7.0); Homo sapiens [Zheng 2008]
- 15.88 mM for H2O2 (wild type enzyme, in the presence of 1 mM GSH, at 37°C and pH 7.0); Homo sapiens [Zheng 2008]
- 19.08 mM for H2O2 (wild type enzyme, in the presence of 2 mM GSH, at 37°C and pH 7.0); Homo sapiens [Zheng 2008]
- 2.1 mM for GSH (pH 7.5, 25°C, reaction with H2O2); Saccharomyces cerevisiae [Bai 2004]
- 2.46 mM for H2O2 (pH 9.0, 30°C); Pseudoalteromonas sp. ANT506 [Wang 2017a]
- 2.6 mM for GSH (pH 7.5, 25°C, reaction with cumene hydroperoxide); Saccharomyces cerevisiae [Bai 2004]
- 3.2 mM for GSH; Aloe vera [Sabeh 1994]
- 3.8 mM for linolenic acid hydroperoxide; Brugia pahangi [Tang 1995]
- 4.3 mM for H2O2 (pH 7.5, 25°C); Saccharomyces cerevisiae [Bai 2004]
- 4.9 mM for GSH (pseudo Km); Brugia pahangi [Tang 1995]
- 5.5 mM for GSH (pH 7.5, 25°C, reaction with tert-butyl hydroperoxide); Saccharomyces cerevisiae [Bai 2004]
- 5.9 mM for GSH (25°C, pH 8); Thunnus maccoyii [Thompson 2006]
- 5.93 mM for GSH (wild type enzyme, in the presence of 0.1 mM H2O2, at 37°C and pH 7.0); Homo sapiens [Zheng 2008]
- 7.8 mM for cumene hydroperoxide (pH 7.5, 25°C); Saccharomyces cerevisiae [Bai 2004]
- 7.9 mM for tert-butyl hydroperoxide (pH 7.5, 25°C); Saccharomyces cerevisiae [Bai 2004]
- 7.96 mM for GSH (wild type enzyme, in the presence of 0.2 mM H2O2, at 37°C and pH 7.0); Homo sapiens [Zheng 2008]
- 8.99 mM for H2O2 (wild type enzyme, in the presence of 0.25 mM GSH, at 37°C and pH 7.0); Homo sapiens [Zheng 2008]
- 9.7 mM for L-alpha-phosphatidylcholine hydroperoxide; Brugia pahangi [Tang 1995]
- 9.87 mM for GSH (wild type enzyme, in the presence of 0.5 mM H2O2, at 37°C and pH 7.0); Homo sapiens [Zheng 2008]

kcat:
- 0.8 s-1 for cumene peroxide (27°C, pH 7.0, activity of seleno-glutathione transferase); Lucilia cuprina [Yu 2005]
- 10.55 s-1 for H2O2 (apparent value, imprinted GSH-selenosubtilisin in the presence of 0.5 mM GSH, in 50 mM PIPES buffer, pH 7.0 at 37°C); Homo sapiens [Liu 2008]
- 14.48 s-1 for GSH (apparent value, imprinted GSH-selenosubtilisin in the presence of 0.5 mM H2O2, in 50 mM PIPES buffer, pH 7.0 at 37°C); Homo sapiens [Liu 2008]
- 16.02 s-1 for H2O2 (apparent value, imprinted GSH-selenosubtilisin in the presence of 1 mM GSH, in 50 mM PIPES buffer, pH 7.0 at 37°C); Homo sapiens [Liu 2008]
- 19.5 s-1 for GSH (apparent value, imprinted GSH-selenosubtilisin in the presence of 1 mM H2O2, in 50 mM PIPES buffer, pH 7.0 at 37°C); Homo sapiens [Liu 2008]
- 20.83 s-1 for H2O2 (apparent value, imprinted GSH-selenosubtilisin in the presence of 2 mM GSH, in 50 mM PIPES buffer, pH 7.0 at 37°C); Homo sapiens [Liu 2008]
- 221.7 s-1 for GSH (wild type enzyme, in the presence of 0.1 mM H2O2, at 37°C and pH 7.0); Homo sapiens [Zheng 2008]
- 24.5 s-1 for GSH (apparent value, imprinted GSH-selenosubtilisin in the presence of 2 mM H2O2, in 50 mM PIPES buffer, pH 7.0 at 37°C); Homo sapiens [Liu 2008]
- 25.3 s-1 for tert-butyl hydroperoxide (27°C, pH 7.0, activity of seleno-glutathione transferase); Lucilia cuprina [Yu 2005]
- 293.3 s-1 for GSH (wild type enzyme, in the presence of 0.2 mM H2O2, at 37°C and pH 7.0); Homo sapiens [Zheng 2008]
- 316.7 s-1 for H2O2 (wild type enzyme, in the presence of 0.25 mM GSH, at 37°C and pH 7.0); Homo sapiens [Zheng 2008]
- 35.78 s-1 for cumene peroxide (27°C, pH 7.0, activity of seleno-glutathione transferase); Lucilia cuprina [Yu 2005]
- 361.7 s-1 for GSH (wild type enzyme, in the presence of 0.5 mM H2O2, at 37°C and pH 7.0); Homo sapiens [Zheng 2008]
- 4.7 s-1 for H2O2 (mutant C2S/C78S/C115S/C156S/C202S, presence of 3 mM GSH, pH 7.4, 37°C); Homo sapiens [Guo 2014]
- 4.8 s-1 for glutathione (mutant C2S/C78S/C115S/C156S/C202S, presence of 0.03 mM H2O2, pH 7.4, 37°C); Homo sapiens [Guo 2014]
- 408.3 s-1 for GSH (wild type enzyme, in the presence of 1 mM H2O2, at 37°C and pH 7.0); Homo sapiens [Zheng 2008]
- 44.03 s-1 for H2O2 (27°C, pH 7.0, activity of seleno-glutathione transferase); Lucilia cuprina [Yu 2005]
- 445 s-1 for H2O2 (wild type enzyme, in the presence of 0.5 mM GSH, at 37°C and pH 7.0); Homo sapiens [Zheng 2008]
- 5.7 s-1 for H2O2 (27°C, pH 7.0, activity of seleno-glutathione transferase); Lucilia cuprina [Yu 2005]
- 560 s-1 for H2O2 (wild type enzyme, in the presence of 1 mM GSH, at 37°C and pH 7.0); Homo sapiens [Zheng 2008]
- 670 s-1 for H2O2 (wild type enzyme, in the presence of 2 mM GSH, at 37°C and pH 7.0); Homo sapiens [Zheng 2008]
- 683 s-1 for glutathione (mutant C2S/C78S/C115S/C156S/C202S, presence of 0.10 mM H2O2, pH 7.4, 37°C); Homo sapiens [Guo 2014]
- 727.8 s-1 for H2O2 (mutant C2S/C78S/C115S/C156S/C202S, presence of 10 mM GSH, pH 7.4, 37°C); Homo sapiens [Guo 2014]

kcat/KM:
- 216.7 mM-1 s-1 for glutathione (mutant C2S/C78S/C115S/C156S/C202S, presence of 0.03 mM H2O2, pH 7.4, 37°C); Homo sapiens [Guo 2014]
- 216.7 mM-1 s-1 for glutathione (mutant C2S/C78S/C115S/C156S/C202S, presence of 0.10 mM H2O2, pH 7.4, 37°C); Homo sapiens [Guo 2014]
- 231.7 mM-1 s-1 for H2O2 (mutant C2S/C78S/C115S/C156S/C202S, presence of 10 mM GSH, pH 7.4, 37°C); Homo sapiens [Guo 2014]
- 231.7 mM-1 s-1 for H2O2 (mutant C2S/C78S/C115S/C156S/C202S, presence of 3 mM GSH, pH 7.4, 37°C); Homo sapiens [Guo 2014]

Specific activity:
- 0.013 µmol/min/mg (crude enzyme, at 25°C); Rattus norvegicus [Shulgin 2008]
- 0.07 µmol/min/mg (cholesterol 5alpha-hydroperoxide); Rattus norvegicus [Hiratsuka 1997]
- 0.1 µmol/min/mg (cholesterol 7beta-hydroperoxide); Rattus norvegicus [Hiratsuka 1997]
- 0.13 µmol/min/mg (linolenic acid hydroperoxide); Trypanosoma cruzi [Wilkinson 2002a]
- 0.16 µmol/min/mg (L-alpha-phosphatidylcholine hydroperoxide); Trypanosoma cruzi [Wilkinson 2002a]
- 0.18 µmol/min/mg (cholesterol 7alpha-hydroperoxide); Rattus norvegicus [Hiratsuka 1997]
- 0.24 µmol/min/mg (mutant enzyme N136A, using thioredoxin and phosphatidylcholine hydroperoxide as substrates); Drosophila melanogaster [Tosatto 2008]
- 0.4 µmol/min/mg (mutant enzyme N136H, using thioredoxin and phosphatidylcholine hydroperoxide as substrates); Drosophila melanogaster [Tosatto 2008]
- 0.52 µmol/min/mg (wild-type, pH 7.4, 37°C); Homo sapiens [Guo 2014]
- 0.6868 µmol/min/mg; Trypanosoma cruzi [Wilkinson 2002b]
- 1.462 µmol/min/mg (after 112.46fold purification, at 25°C); Rattus norvegicus [Shulgin 2008]
- 11.9 µmol/min/mg (U2-OS treated with etoposide); Homo sapiens [Tan 1999]
- 12.09 µmol/min/mg (pH 7, 37°C); Camelus dromedarius [Chafik 2019]
- 120 µmol/min/mg (subcellular fractionation); Cyberlindnera mrakii [Inoue 1995]
- 1300 µmol/min/mg (plasma membrane); Cyberlindnera mrakii [Inoue 1995]
- 14.38 µmol/min/mg (wild type enzyme, using thioredoxin and phosphatidylcholine hydroperoxide as substrates); Drosophila melanogaster [Tosatto 2008]
- 1407 µmol/min/mg; Ovis aries [Ganther 1984]
- 1852 µmol/min/mg; Rattus norvegicus [Yoshida 1982]
- 2.24 µmol/min/mg; Homo sapiens, Rattus norvegicus [Yang 2006b]
- 215 µmol/min/mg; Homo sapiens [Rey 1994]
- 25 µmol/min/mg (mutant with all Cys residues changed to Ser, substrate H2O2, pH 7.4, 37°C); Homo sapiens [Song 2014]
- 256 µmol/min/mg; Thunnus maccoyii [Thompson 2006]
- 281 µmol/min/mg (outer mitochondrial membrane); Cyberlindnera mrakii [Inoue 1995]
- 291 µmol/min/mg; Oryctolagus cuniculus [Chiba 1999]
- 337 µmol/min/mg (inner mitochondrial membrane); Cyberlindnera mrakii [Inoue 1995]
- 350 µmol/min/mg; Aloe vera [Sabeh 1994]
- 4.29 µmol/min/mg (mutant enzyme N40A, using thioredoxin and phosphatidylcholine hydroperoxide as substrates); Drosophila melanogaster [Tosatto 2008]
- 402 µmol/min/mg (linolenic acid hydroperoxide); Rattus norvegicus [Hiratsuka 1997]
- 408 µmol/min/mg (linoleic acid hydroperoxide); Rattus norvegicus [Hiratsuka 1997]
- 42.2 µmol/min/mg (isoform Gpx2, pH 7.0, 25°C); Hyalomma dromedarii [Ibrahim 2016]
- 445 µmol/min/mg (H2O2); Rattus norvegicus [Hiratsuka 1997]
- 445 µmol/min/mg (pH 7, 37°C); Saccharomyces boulardii (nom. inval.) [Badr 2021]
- 472 µmol/min/mg (cumene hydroperoxide); Rattus norvegicus [Hiratsuka 1997]
- 488 µmol/min/mg; Mesocricetus auratus [Chaudiere 1983]
- 5 µmol/min/mg (Saos-2); Homo sapiens [Tan 1999]
- 5.28 µmol/min/mg (mutant C2S/C78S/C115S/C156S/C202S, pH 7.4, 37°C); Homo sapiens [Guo 2014]
- 5.5 µmol/min/mg (Saos-2 treated with etoposide); Homo sapiens [Tan 1999]
- 5.81 µmol/min/mg (mutant enzyme C74A, using thioredoxin and phosphatidylcholine hydroperoxide as substrates); Drosophila melanogaster [Tosatto 2008]
- 511 µmol/min/mg (arachidonic acid 15-hydroperoxide); Rattus norvegicus [Hiratsuka 1997]
- 56.3 µmol/min/mg (isoform Gpx1, pH 7.0, 25°C); Hyalomma dromedarii [Ibrahim 2016]
- 6.7 µmol/min/mg (U2-OS); Homo sapiens [Tan 1999]
- 70.3 µmol/min/mg; Gallus gallus [Miyazaki 1996]
- 8.5 µmol/min/mg (mutant with all Cys residues changed to Ser, substrate 1-palmitoyl-2-(13-hydroperoxy-cis-9, trans-11-octadecadienoyl)-L-3-phosphatidylcholine, pH 7.4, 37°C); Homo sapiens [Song 2014]
- 84.3 µmol/min/mg (substrate cumene hydroperoxide, 37°C, pH 7.6); Cryptosporidium parvum [Kang 2014]

References:
[Tappel 1984] Tappel, A.L. Selenium-glutathione peroxidase: properties and synthesis (1984), Curr. Top. Cell. Regul., 24, 87-96.
[Ganther 1984] Ganther, H.E.; Kraus, R.J. Oxidation states of glutathione peroxidase (1984), Methods Enzymol., 107, 593-602.
[Charmagnol 1983] Charmagnol, F.; Sinet, P.M.; Jerome, H. Selenium-dependent and non-selenium-dependent glutathione peroxidases in human tissue extracts (1983), Biochim. Biophys. Acta, 759, 49-57.
[Chaudiere 1983] Chaudiere, J.; Tappel, A.L. Purification and characterization of selenium-glutathione peroxidase from hamster liver (1983), Arch. Biochem. Biophys., 226, 448-457.
[Yoshida 1982] Yoshida, M.; Iwami, K.; Yasumoto, K. Purification and immunochemical analysis of rat liver glutathione peroxidase (1982), Agric. Biol. Chem., 46, 41-46.
[Wendel 1981] Wendel, A. Glutathione peroxidase (1981), Methods Enzymol., 77, 325-333.
[Yoshimura 1980] Yoshimura, S.; Komatsu, N.; Watanabe, K. Purification and immunohistochemical localization of rat liver glutathione peroxidase (1980), Biochim. Biophys. Acta, 621, 130-137.
[Awasthi 1979] Awasthi, Y.C.; Dao, D.D.; Lal, A.K.; Srivastava, S.K. Purification and properties of glutathione peroxidase from human placenta (1979), Biochem. J., 177, 471-476.
[Zakowski 1978] Zakowski, J.J.; Tappel, A.L. Purification and properties of rat liver mitochondrial glutathione peroxidase (1978), Biochim. Biophys. Acta, 526, 65-76.
[Flohe 1989] Flohe, L. The selenoprotein glutathione peroxidase (1989), Coenzymes and cofactors, Glutathione, Chem. Biochem. Med. Aspects Pt. A (Dolphin D, Poulson R, Avromonic O, eds. ) John Wiley & Sons, New York, , 643-731.
[Tang 1995] Tang, L.; Gounaris, K.; Griffiths, C.; Selkirk, M.E. Heterologous expression and enzymic properties of a selenium-independent glutathione peroxidase from the parasitic nematode Brugia pahangi (1995), J. Biol. Chem., 270, 18313-18318.
[Inoue 1995] Inoue, Y.; Tran, L.T.; Kamakura, M.; Izawa, S.; Miki, T.; Tsujimoto, Y.; Kimura, A. Oxidative stress response in yeast: glutathione peroxidase of Hansenula mrakii is bound to the membrane of both mitochondria and cytoplasm (1995), Biochim. Biophys. Acta, 1245, 325-330.
[Asahi 1995] Asahi, M.; Fujii, J.; Suzuki, K.; Seo, H.G.; Kuzuya, T.; Hori, M.; Tada, M.; Fujii, S.; Taniguchi, N. Inactivation of glutathione peroxidase by nitric oxide. Implication for cytotoxicity (1995), J. Biol. Chem., 270, 21035-21039.
[Tan 1999] Tan, M.; Li, S.; Swaroop, M.; Guan, K.; Oberley, L.W.; Sun, Y. Transcriptional activation of the human glutathione peroxidase promoter by p53 (1999), J. Biol. Chem., 274, 12061-12066.
[Wilkinson 2002a] Wilkinson, S.R.; Taylor, M.C.; Touitha, S.; Mauricio, I.L.; Meyer, D.J.; Kelly, J.M. TcGPXII, a glutathione-dependent Trypanosoma cruzi peroxidase with substrate specificity restricted to fatty acid and phospholipid hydroperoxides, is localized to the endoplasmic reticulum (2002), Biochem. J., 364, 787-794.
[Hiratsuka 1997] Hiratsuka, A.; Yamane, H.; Yamazaki, S.; Ozawa, N.; Watabe, T. Subunit Ya-specific glutathione peroxidase activity toward cholesterol 7-hydroperoxides of glutathione S-transferases in cytosols from rat liver and skin (1997), J. Biol. Chem., 272, 4763-4769.
[Chiba 1999] Chiba, N.; Imai, H.; Narashima, K.; Arai, M.; Oshima, G.I.; Kunimoto, M.; Nakagawa, Y. Cellular glutathione peroxidase as a predominant scavenger of hydroperoxyeicosatetraenoic acids in rabbit alveolar macrophages (1999), Biol. Pharm. Bull., 22, 1047-1051.
[Sabeh 1994] Sabeh, F.; Wright, T.; Norton, S.J. Purification and characterization of a glutathione peroxidase from the Aloe vera plant (1994), Enzyme Protein, 47, 92-98.
[Garberg 1999] Garberg, P.; Engman, L.; Tolmachev, V.; Lundqvist, H.; Gerdes, R.G.; Cotgreave, I.A. Binding of tellurium to hepatocellular selenoproteins during incubation with inorganic tellurite: consequences for the activity of selenium-dependent glutathione peroxidase (1999), Int. J. Biochem. Cell Biol., 31, 291-301.
[Nagai 2002] Nagai, T.; Yukimoto, T.; Suzuki, N. Glutathione peroxidase from the liver of Japanese sea bass Lateolabrax japonicus (2002), Z. Naturforsch. C, 57, 172-176.
[Rey 1994] Rey, C.; Vericel, E.; Nemoz, G.; Chen, W.; Chapuy, P.; Lagarde, M. Purification and characterization of glutathione peroxidase from human blood platelets. Age-related changes in the enzyme (1994), Biochim. Biophys. Acta, 1226, 219-224.
[Miyazaki 1996] Miyazaki, S.; Motoi, Y. Purification and characterisation of chicken liver monomeric glutathione peroxidase (1996), Br. Poult. Sci., 37, 651-660.
[Singh 1994] Singh, A.K.; Dhaunsi, G.S.; Gupta, M.P.; Orak, J.K.; Asayama, K.; Singh, I. Demonstration of glutathione peroxidase in rat liver peroxisomes and its intraorganellar distribution (1994), Arch. Biochem. Biophys., 315, 331-338.
[Park 2003] Park, Y.S.; Koh, Y.H.; Takahashi, M.; Miyamoto, Y.; Suzuki, K.; Dohmae, N.; Takio, K.; Honke, K.; Taniguchi, N. Identification of the binding site of methylglyoxal on glutathione peroxidase: methylglyoxal inhibits glutathione peroxidase activity via binding to glutathione binding sites Arg 184 and 185 (2003), Free Radic. Res., 37, 205-211.
[Prabhu 2002] Prabhu, H.R. In vivo inhibition of selenium dependent glutathione peroxidase and superoxide dismutase in rats by diethyldithiocarbamate (2002), Indian J. Exp. Biol., 40, 258-261.
[Suzuki 2002] Suzuki, K.; Koike, H.; Matsui, H.; Ono, Y.; Hasumi, M.; Nakazato, H.; Okugi, H.; Sekine, Y.; Oki, K.; Ito, K.; Yamamoto, T.; Fukabori, Y.; Kurokawa, K.; Yamanaka, H. Genistein, a soy isoflavone, induces glutathione peroxidase in the human prostate cancer cell lines LNCaP and PC-3 (2002), Int. J. Cancer, 99, 846-852.
[Wilkinson 2002b] Wilkinson, S.R.; Meyer, D.J.; Taylor, M.C.; Bromley, E.V.; Miles, M.A.; Kelly, J.M. The Trypanosoma cruzi enzyme TcGPXI is a glycosomal peroxidase and can be linked to trypanothione reduction by glutathione or tryparedoxin (2002), J. Biol. Chem., 277, 17062-17071.
[Pauwels 2003] Pauwels, F.; Vergauwen, B.; Vanrobaeys, F.; Devreese, B.; Van Beeumen, J.J. Purification and characterization of a chimeric enzyme from Haemophilus influenzae Rd that exhibits glutathione-dependent peroxidase activity (2003), J. Biol. Chem., 278, 16658-16666.
[Bai 2004] Bai, M.; Zhou, J.M.; Perrett, S. The yeast prion protein Ure2 shows glutathione peroxidase activity in both native and fibrillar forms (2004), J. Biol. Chem., 279, 50025-50030.
[Yu 2005] Yu, H.; Liu, J.; Liu, X.; Zang, T.; Luo, G.; Shen, J. Kinetic studies on the glutathione peroxidase activity of selenium-containing glutathione transferase (2005), Comp. Biochem. Physiol. B, 141B, 382-389.
[Thompson 2006] Thompson, J.L.; Thomas, P.M.; Schuller, K.A. Purification and properties of a glutathione peroxidase from Southern bluefin tuna (Thunnus maccoyii) liver (2006), Comp. Biochem. Physiol. B, 144B, 86-93.
[Steinbrenner 2006] Steinbrenner, H.; Bilgic, E.; Alili, L.; Sies, H.; Brenneisen, P. Selenoprotein P protects endothelial cells from oxidative damage by stimulation of glutathione peroxidase expression and activity (2006), Free Radic. Res., 40, 936-943.
[Yang 2006b] Yang, M.S.; Chan, H.W.; Yu, L.C. Glutathione peroxidase and glutathione reductase activities are partially responsible for determining the susceptibility of cells to oxidative stress (2006), Toxicology, 226, 126-130.
[Tosatto 2008] Tosatto, S.C.; Bosello, V.; Fogolari, F.; Mauri, P.; Roveri, A.; Toppo, S.; Flohe, L.; Ursini, F.; Maiorino, M. The catalytic site of glutathione peroxidases (2008), Antioxid. Redox Signal., 10, 1515-1526.
[Cunha Bastos 2007] Cunha Bastos, V.L.; Salles, J.B.; Valente, R.H.; Leon, I.R.; Perales, J.; Dantas, R.F.; Albano, R.M.; Bastos, F.F.; Cunha Bastos, J. Cytosolic glutathione peroxidase from liver of pacu (Piaractus mesopotamicus), a hypoxia-tolerant fish of the Pantanal (2007), Biochimie, 89, 1332-1342.
[Eybl 2007] Eybl, V.; Kotyzova, D.; Sykora, J.; Topolcan, O.; Pikner, R.; Mihaljevic, M.; Brtko, J.; Glattre, E. Effects of selenium and tellurium on the activity of selenoenzymes glutathione peroxidase and type I iodothyronine deiodinase, trace element thyroid level, and thyroid hormone status in rats (2007), Biol. Trace Elem. Res., 117, 105-114.
[Liu 2008] Liu, L.; Mao, S.Z.; Liu, X.M.; Huang, X.; Xu, J.Y.; Liu, J.Q.; Luo, G.M.; Shen, J.C. Functional mimicry of the active site of glutathione peroxidase by glutathione imprinted selenium-containing protein (2008), Biomacromolecules, 9, 363-368.
[Zheng 2008] Zheng, K.; Board, P.G.; Fei, X.; Sun, Y.; Lv, S.; Yan, G.; Liu, J.; Shen, J.; Luo, G. A novel selenium-containing glutathione transferase zeta1-1, the activity of which surpasses the level of some native glutathione peroxidases (2008), Int. J. Biochem. Cell Biol., 40, 2090-2097.
[Durmaz 2007] Durmaz, A.; Dikmen, N. Homocysteine effects on cellular glutathione peroxidase (GPx-1) activity under in vitro conditions (2007), J. Enzyme Inhib. Med. Chem., 22, 733-738.
[Ding 2007] Ding, W.Q.; Lind, S.E. Phospholipid hydroperoxide glutathione peroxidase plays a role in protecting cancer cells from docosahexaenoic acid-induced cytotoxicity (2007), Mol. Cancer Ther., 6, 1467-1474.
[Thirunavukkarasu 2008] Thirunavukkarasu, C.; Premkumar, K.; Sheriff, A.K.; Sakthisekaran, D. Sodium selenite enhances glutathione peroxidase activity and DNA strand breaks in hepatoma induced by N-nitrosodiethylamine and promoted by phenobarbital (2008), Mol. Cell. Biochem., 310, 129-139.
[Sobekova 2009] Sobekova, A.; Holovska, K.; Lenartova, V.; Legath, J.; Javorsky, P. The alteration of glutathione peroxidase activity in rat organs after lead exposure (2009), Acta Physiol. Hung., 96, 37-44.
[Shulgin 2008] Shulgin, K.; Popova, T.; Rakhmanova, T. Isolation and purification of glutathione peroxidase (2008), Appl. Biochem. Microbiol., 44, 247-250.
[Ha 2009] Ha, E.J.; Smith, A.M. Selenium-dependent glutathione peroxidase activity is increased in healthy post-menopausal women (2009), Biol. Trace Elem. Res., 131, 90-95.
[Espinoza 2008] Espinoza, S.E.; Guo, H.; Fedarko, N.; DeZern, A.; Fried, L.P.; Xue, Q.L.; Leng, S.; Beamer, B.; Walston, J.D. Glutathione peroxidase enzyme activity in aging (2008), J. Gerontol. A Biol. Sci. Med. Sci., 63, 505-509.
[He 2009] He, T.; Joyner, M.J.; Katusic, Z.S. Aging decreases expression and activity of glutathione peroxidase-1 in human endothelial progenitor cells (2009), Microvasc. Res., 78, 447-452.
[Chung 2009] Chung, S.S.; Kim, M.; Youn, B.S.; Lee, N.S.; Park, J.W.; Lee, I.K.; Lee, Y.S.; Kim, J.B.; Cho, Y.M.; Lee, H.K.; Park, K.S. Glutathione peroxidase 3 mediates the antioxidant effect of peroxisome proliferator-activated receptor gamma in human skeletal muscle cells (2009), Mol. Cell. Biol., 29, 20-30.
[Haluskova 2009] Haluskova, L.; Valentovicova, K.; Huttova, J.; Mistrik, I.; Tamas, L. Effect of abiotic stresses on glutathione peroxidase and glutathione S-transferase activity in barley root tips (2009), Plant Physiol. Biochem., 47, 1069-1074.
[Takata 2009] Takata, Y.; Morris, J.S.; King, I.B.; Kristal, A.R.; Lin, D.W.; Peters, U. Correlation between selenium concentrations and glutathione peroxidase activity in serum and human prostate tissue (2009), Prostate, 69, 1635-1642.
[Gallo 2009] Gallo, G.; Martino, G. Red blood cell glutathione peroxidase activity in female nulligravid and pregnant rats (2009), Reprod. Biol. Endocrinol., 7, 7-7.
[Yang 2010] Yang, W.H.; Park, S.Y.; Ji, S.; Kang, J.G.; Kim, J.-E.; Song, H.; Mook-Jung, I.; Choe, K.-M.; Cho, J.W. O-GlcNAcylation regulates hyperglycemia-induced GPX1 activation (2010), Biochem. Biophys. Res. Commun., 391, 756-761.
[Wang 2017a] Wang, Y.; Han, H.; Cui, B.; Hou, Y.; Wang, Y.; Wang, Q. A glutathione peroxidase from Antarctic psychrotrophic bacterium Pseudoalteromonas sp. ANT506 cloning and heterologous expression of the gene and characterization of recombinant enzyme (2017), Bioengineered, 5, 1-8 .
[Guo 2014] Guo, X.; Yu, Y.; Liu, X.; Zhang, Y.; Guan, T.; Xie, G.; Wei, J. Heterologous expression and characterization of human cellular glutathione peroxidase mutants (2014), IUBMB Life, 66, 212-219 .
[Kang 2014] Kang, J.M.; Ju, H.L.; Sohn, W.M.; Na, B.K. Characterization of biochemical properties of a selenium-independent glutathione peroxidase of Cryptosporidium parvum (2014), Parasitology, 141, 570-578 .
[Ibrahim 2016] Ibrahim, M.; Mohamed, M.; Ghazy, A.; El-Mogy, M.; Masoud, H. Purification and characterization of two glutathione peroxidases from embryo of the camel tick Hyalomma dromedarii (2016), Russ. J. Bioorg. Chem., 42, 272-281 .
[Song 2014] Song, J.; Yu, Y.; Xing, R.; Guo, X.; Liu, D.; Wei, J.; Song, H. Unglycosylated recombinant human glutathione peroxidase 3 mutant from Escherichia coli is active as a monomer (2014), Sci. Rep., 4, 6698 .
[Wang 2017b] Wang, X.; Fang, G.; Yang, J.; Li, Y. A thioredoxin-dependent glutathione peroxidase (OsGPX5) is required for rice normal development and salt stress tolerance (2017), Plant Mol. Biol. Rep., 35, 333-342 .
[Badr 2021] Badr, H.; El-Baz, A.; Mohamed, I.; Shetaia, Y.; El-Sayed, A.S.A.; Sorour, N. Bioprocess optimization of glutathione production by Saccharomyces boulardii biochemical characterization of glutathione peroxidase (2021), Arch. Microbiol., 203, 6183-6196 .
[Chafik 2019] Chafik, A.; Essamadi, A.; Celik, S.; Solak, K.; Mavi, A. Characterization of an interesting selenium-dependent glutathione peroxidase (Se-GPx) protecting cells against environmental stress The Camelus dromedarius erythrocytes Se-GPx (2019), Biocatal. Agricult. Biotechnol., 18, 101000 .